Relations of Homo sapiens CHCHD1 in Comparative Toxicogenomics Database, through Pathway Commons
Gene-to-gene relations here were derived automatically, often by joining two papers through a shared chemical. They need not mean that one gene acts on the other.

CHCHD1 has its expression controlled by ESR1 [PMID 20884965].
CHCHD1 has its state changed by AQP7 [PMID 11972053, 32406909]; AQP9 [PMID 11972053, 19341753, 32406909]; AS3MT [PMID 28537708, 32406909]; CTSL [PMID 23968587, 32406909]; GSTO1 [PMID 16930657, 32406909]; PNP [PMID 12928150, 19248796, 32406909]; SLCO1B1 [PMID 16479312, 32406909].
CHCHD1 is affected by (-)-epigallocatechin 3-gallate [PMID 22079256]; 2-palmitoylglycerol [PMID 37199045]; Lactic Acid [PMID 30851411]; Resveratrol [PMID 23557933]; aristolochic acid A [PMID 33212167]; arsenite(3-) [PMID 32406909]; benzo[a]pyrene [PMID 27901495]; bisphenol A [PMID 25181051, 30903817, 33376534]; cadmium atom [PMID 35301059]; copper(II) sulfate [PMID 19549813]; cyclosporin A [PMID 20106945, 25562108]; dicrotophos [PMID 28302478]; genistein [PMID 20884965]; paracetamol [PMID 29067470, 33387578]; potassium chromate [PMID 22079256]; sodium arsenite [PMID 29361514, 34032870].
CHCHD1 is in a complex with G3BP1.